Reaction: 1-methyl-7H-xanthine (MNXM1106901) + formaldehyde (MNXM1364673) + NADP(+) (MNXM5) + H2O (WATER) = H(+) (MNXM1) + O2 (MNXM735438) + NADPH (MNXM738702) + 1,7-dimethylxanthine (MNXM758)
Mass and charge balanced.
Compounds:
- 1-methyl-7H-xanthine (MNXM1106901; chebi:68444), C6H6N4O2, charge 0, SMILES CN1C(=O)NC2=C(NC=N2)C1=O
- formaldehyde (MNXM1364673; chebi:16842), CH2O, charge 0, SMILES [H]C([H])=O
- NADP(+) (MNXM5; chebi:58349), C21H25N7O17P3, charge -3, SMILES NC(=O)C1=CC=C[N+]([C@@H]2O[C@H](COP(=O)([O-])OP(=O)([O-])OC[C@H]3O[C@@H](N4C=NC5=C4N=CN=C5N)[C@H](OP(=O)([O-])[O-])[C@@H]3O)[C@@H](O)[C@H]2O)=C1
- H2O (WATER; mnx:WATER), H2O, charge 0, SMILES [H]O[H]
- H(+) (MNXM1; mnx:PROTON), H, charge 1, SMILES [H+]
- O2 (MNXM735438; chebi:15379), O2, charge 0, SMILES O=O
- NADPH (MNXM738702; chebi:57783), C21H26N7O17P3, charge -4, SMILES NC(=O)C1=CN([C@@H]2O[C@H](COP(=O)([O-])OP(=O)([O-])OC[C@H]3O[C@@H](N4C=NC5=C4N=CN=C5N)[C@H](OP(=O)([O-])[O-])[C@@H]3O)[C@@H](O)[C@H]2O)C=CC1
- 1,7-dimethylxanthine (MNXM758; chebi:25858), C7H8N4O2, charge 0, SMILES CN1C=NC2=C1C(=O)N(C)C(=O)N2

The same reaction in each source database:
- KEGG: 1,7-Dimethylxanthine + NADPH + H+ + Oxygen <=> 1-Methylxanthine + NADP+ + Formaldehyde + H2O
- ModelSEED: NADPH + O2 + H+ + Paraxanthine = H2O + NADP + Formaldehyde + 1-Methylxanthine
- VMH: Nicotinamide adenine dinucleotide phosphate - reduced + O2 + h + Paraxanthine => Water + Nicotinamide adenine dinucleotide phosphate + 1-Methylxanthine + formaldehyde

Names: R07960
EC numbers: 1.13.12.-
Source identifiers: KEGG R07960, ModelSEED rxn07750, VMH DMXR
MetaNetX MNXR111543
